Dimethylisophthalate: biotransformation pathway (enviPath, EAWAG-BBD)

Dimethyl isophthalate (DMI) is a white flaked solid, soluble in most organic solvents and belongs to a category of compounds called dimethyl phthalate esters (DMPE). DMI is used to modify the structural integrity of plastics such as polyethylene terephthalate (PET). Health concerns may be warranted due to the estrogenic mimicking properties of DMI ([http://www.ncbi.nlm.nih.gov/pubmed/17462710|Cheung et al., 2007]). The complementary metabolism of Klebsiella oxytoca Sc and Methylobacterium mesophilicum Sr can degrade DMI to non toxic metabolites ([http://www.ncbi.nlm.nih.gov/pubmed/17258288|Li et al., 2007]). Variovorax paradoxus T4 and Xanthobacter sp. ([http://www.ncbi.nlm.nih.gov/pubmed/17462710|Cheung et al., 2007]), and Rhodococcus erythropolis 5D and R. ruber 1B (Aleshchenkova et al., Microbiol. 66: 515-518, 1997) can also degrade DMI by the same pathway. Other phthalate degradation pathways are found on the Phthalate Family Map.